Olfr924 (MGI:MGI:3030758)
GO-CAM causal activity model. Organism: Mus musculus.

Annotated activities:
- Or8d2 acts causally upstream of or within sensory perception of smell [PMID 14611657]
- Or8d2 acts causally upstream of or within G protein-coupled receptor signaling pathway [PMID 14611657]
- Or8d2 has olfactory receptor activity [PMID 14611657]
Other statements:
- Or8d2 (located in membrane) [PMID 14611657]